allicin
Canis lupus familiaris, Comparative Toxicogenomics Database, MeSH C006452

Interactions in context:
- allicin inhibits the reaction [ABCB1 protein results in increased secretion of Ritonavir] (PMID 15266218)
